The Type 10 Protein Secretion System (T10SS) Family (TC 1.A.136)

Transporter Classification Database family. Class 1: Channels/Pores; subclass 1.A: α-Type Channels. 2 transport systems.

1.A.136.1.1  Type 10 protein secretion system consisting of proteins encoded within a single gene cluster that includes (1) a LysR-type transcriptional regulator (Stm0014; Q8ZS13; 315 aas), (2) a holin (Stm0015; Q8ZS12; 114 aas; see also TC family # 1.E.5), (3) a peptidoglycan hydrolase (a muramidase; Stm0016; Q8ZS11; 177 aas), (4) a second transcriptional regulator, ToxR-like, (Stm17; Q8ZS10), and (5) the secreted exo-chitinase (Stm0018; Q8ZS09; 699 aas).
  Example: LysR-type transcriptional regulator, Q8ZS13 Holin, Q8ZS12 Peptidoglycan hydrolyase, Q8ZS11 ToxR-like transcriptional regulator, Q8ZS10 Chitinase (secreted), ChiA, Q8ZS09 [Type 10 secretion system of Salmonella enterica (Typhi)]
  Substrates: protein
  Proteins: STM0018 (Q8ZS09) - Putative exochitinase - Salmonella typhimurium (strain LT2 / SGSC1412 / ATCC 700720); STM0014 (Q8ZS13) - Putative LysR family transcriptional regulator - Salmonella typhimurium (strain LT2 / SGSC1412 / ATCC 700720) - 1 TMS; STM0015 (Q8ZS12) - Putative bacteriophage protein - Salmonella typhimurium (strain LT2 / SGSC1412 / ATCC 700720) - 3 TMS; STM0016 (Q8ZS11) - Uncharacterized protein - Salmonella typhimurium (strain LT2 / SGSC1412 / ATCC 700720); STM0017 (Q8ZS10) - Transcriptional regulator - Salmonella typhimurium (strain LT2 / SGSC1412 / ATCC 700720) - 2 TMS

1.A.136.1.2  Proteins involved in type 10 protein secretion system. These include a holin (ChiW, 108 aas; TC# 1.E.2.1.13; CDG13439), a peptidoglycan hydrolase (phage-related toxin; ChiX; 133 aas; CDG13438), and two spanins belonging to the 1.M.7.1 subfamily of spanins (ChiY; 126 aas; CDG13437,an outer membrane spanin, and ChiZ, an inner membrane spanin; WP_414945846.1). There are three similar Chitinases in S. marcescens, ChiA, ChiB, and ChiC, and all of them may be exported via this system (Palmer et al. 2021).
  Example: Type 10 protein secretion system (may be incomplete) of Serratia marcescens subsp. marcescens Db11
  Substrates: protein
  Proteins: CDG13439 - CDG13439.1 phage holin - Serratia marcescens subsp. marcescens Db11 - 3 TMS; CDG13438 - CDG13438.1 putative phage-related lysin - Serratia marcescens subsp. marcescens Db11; CDG13437 - CDG13437.1 putative phage-related exported protein - Serratia marcescens subsp. marcescens Db11 - 1 TMS; WP_414945846.1 - Rz-like lysis system protein LysB - Serratia marcescens - 1 TMS